# IMPDH2 homotetramer

Organism: Homo sapiens
Source: CORUM
Cell line: in vitro
Purification: cosedimentation through density gradient
Reference: PMID 7903306

IMP dehydrogenase (IMPDH) catalyzes the NAD-dependent oxidation of IMP to XMP and serves as the key enzyme in de novo GTP biosynthesis. IMPDH activity is closely associated with cell proliferation, and inhibition of this enzyme has been shown to exert anticancer, antiviral, and immunosuppressive effects. In humans, IMPDH exists in two isoforms, type 1 (IMPDH1) and type 2 (IMPDH2). mRNA transcripts of IMPHD1 and IMPDH2 are differentially regulated in a striking manner: IMPHD1 is constitutively expressed and is the predominant isoform in normal cells, while IMPDH2 is selectively upregulated in neoplastic and proliferating cells, emerging as the dominant species in these contexts.

Subunits (1):
- IMPDH2 (inosine monophosphate dehydrogenase 2): Inosine-5'-monophosphate dehydrogenase 2; 4 copies

Synonyms: Inosine-5'-monophosphate dehydrogenase 2 homotetramer
Functions: GMP biosynthetic process
Drugs: Using enzyme inhibition experiments, it was shown that mycophenolic acid and mycophenolate mofetil inhibit the activity of the IMPDH2 homotetramer (PMID: 7903306).
